# Uncertain
Organism: Homo sapiens
Source: HPA subcellular, reliability

Members (739):
A4GALT, ABCB11, ABHD12B, ABLIM2, ABLIM3, ACAP1, ACOD1, ACP5, ACSF2, ACSL1, ACSM5, ACTR1A, ACTR1B, ACTR2, ADAM15, ADAMTS1, ADCK1, ADCK2, ADCY1, ADCY6, ADGRE2, ADH4, ADORA2B, ADTRP, AFM, AGMO, AGTR1, AIF1, AIG1, ALCAM, ALG1L2, AMBN, ANKH, ANKRD24, ANKRD30A, ANKRD62, ANO9, ANTXR1, APCDD1L, APOBEC3A, APOBEC3F, APOBEC3G, AQP7, AQP7B, ARPC3, ARSA, ARV1, ASPN, ATG2A, ATP2A2
ATP6V0A4, ATP6V1C2, ATP8B4, AXIN2, B3GALNT2, B4GALNT4, B9D1, B9D2, BACC1, BBOX1, BBS1, BCL2L2, BCS1L, BEAN1, BEX2, BFSP2, BICD1, BLK, BLTP3B, BNIPL, BOLA2, BRINP1, BSPRY, BTBD16, BTBD19, BTN3A1, C11orf16, C1QTNF4, C1R, C1orf141, C1orf210, C2orf66, C2orf78, C3orf20, C4BPB, C6orf118, C6orf163, C8orf33, C8orf74, CA4, CACHD1, CACNA1A, CACNA2D3, CACUL1, CALN1, CAMK2A, CAMLG, CAPN6, CASP8, CATSPER2
CCDC120, CCDC125, CCDC148, CCDC175, CCDC198, CCDC3, CCDC39, CCDC62, CCKBR, CCT8, CD101, CD207, CD300C, CD320, CD3D, CD59, CD70, CD72, CD82, CDC25B, CDH12, CDKL3, CDO1, CELSR2, CEP120, CEP192, CEP55, CEP76, CFAP107, CFAP157, CFAP45, CHFR, CHID1, CHRM4, CIB2, CIMIP2C, CLCN6, CLDN14, CLEC2A, CLEC2D, CLNK, CLRN1, CLSTN2, CMAS, CMYA5, CNGA1, CNGA4, CNIH1, CNNM4, CNOT1
COL6A2, COL8A2, COMMD2, CPAMD8, CPLX1, CPLX2, CPM, CRYGA, CRYGS, CSRP3, CT47A11, CT47B1, CTAG1B, CTBS, CWH43, CYBC1, CYP19A1, CYP1B1, CYP20A1, CYP2C18, CYP2C19, CYP2C8, CYP2C9, DAD1, DCAF12L1, DCAF12L2, DCC, DDX19A, DDX19B, DELE1, DERL3, DHDDS, DHRSX, DIAPH1, DISP3, DMPK, DNAJB13, DNM3, DPPA5, DRD4, DTD1, DUSP28, DYNC1LI1, DYNLL2, ECEL1, EDIL3, EEF1AKMT4, EEF1AKMT4-ECE2, EEF2KMT, EFHC1
EFS, EGR3, EHD1, EHD4, ENC1, ENTPD1, EPB42, EPHB6, ERCC6L, ERP29, ERVFRD-1, EXOC1, EXOC3, EXOC6, EYS, FA2H, FABP3, FAIM2, FAM110A, FAM118A, FAM209A, FAM227A, FAM78A, FAM86B1, FAM86B2, FAM90A27P, FAM9B, FAT2, FBLN5, FBXL22, FCGR1A, FDXACB1, FHDC1, FHL1, FLOT1, FRMPD2, FRS2, FUT2, FXYD4, FYB2, GABARAPL2, GABBR1, GABRD, GAGE10, GAGE12B, GAL3ST1, GALM, GCGR, GGT1, GIPR
GLIPR2, GLOD5, GLYATL1, GLYATL1B, GPCPD1, GPR142, GPR37, GRAMD1C, GRIA4, GRIN2A, GRM7, GTSF1L, GUCA1A, GUCY2C, H6PD, HAVCR1, HCST, HERPUD1, HHIP, HHIPL2, HIDE1, HIGD1B, HMOX1, HPD, HRNR, HSFX2, HSPA5, IGDCC3, IGFBP3, IGFBPL1, IMPA1, IMPG1, INPP5E, INS-IGF2, INSIG1, IQCB1, IRX4, ITGA10, ITPR1, ITPR3, ITPRID1, ITPRIP, JAM3, JMJD4, JMY, KANK4, KCND1, KCNJ12, KCNJ16, KCNJ18
KCNN2, KCNQ5, KCNRG, KCTD12, KIDINS220, KIF16B, KIF1A, KIF1B, KIF2B, KIF5C, KLC4, KLHL17, KLHL2, KLRB1, KLRC3, KLRG2, KRIT1, L3HYPDH, LAMA5, LAMC1, LAMP5, LAS1L, LDB3, LGALS4, LGALS9B, LGI2, LHFPL6, LIMS4, LINGO4, LMOD2, LMTK3, LRP2, LRP2BP, LRP4, LRRC51, LRRC8C, LRRN4, LY6K, MAGEB17, MAN1B1, MAN1C1, MAP1LC3B, MAP2K7, MAP3K19, MAP7D3, MBD3L2, MBD3L2B, MBD3L3, MBD3L4, MBD3L5
ME1, MEIOC, METAP1D, METTL25, MFSD9, MGST2, MICAL2, MID1, MIEF1, MOB3A, MOB3B, MOB3C, MPHOSPH9, MROH2A, MSS51, MT-ND3, MTFR2, MTMR3, MUC3A, MUC5AC, MXD1, MXRA5, MYH1, MYH10, MYH2, MYH4, MYH6, MYH7, MYH8, MYL10, MYL2, MYL5, NAA60, NAALADL1, NALCN, NAP1L1, NAP1L3, NAPA, NAPB, NAPEPLD, NBPF1, NBPF10, NBPF11, NBPF12, NBPF14, NBPF15, NBPF19, NBPF20, NBPF26, NBPF8
NBPF9, NDUFB2, NECTIN3, NID1, NKAPL, NKX1-1, NKX2-1, NKX2-3, NLGN1, NLRP14, NLRP7, NOX3, NR5A2, NRG3, NRP1, NSUN2, NTNG2, NUDC, NUP107, ODAD4, OFD1, OLFM3, OLIG2, OR13C9, OR4N4, OR4N4C, OSCP1, OTUD7B, P2RY2, P4HTM, PABIR3, PAOX, PCBP3, PCDHB1, PCDHB15, PCDHGA1, PCDHGA11, PCDHGA12, PCDHGA3, PCDHGA4, PCDHGA5, PCDHGA7, PCDHGA8, PCDHGA9, PCDHGB5, PCDHGB6, PCDHGB7, PCDHGC4, PDCD1LG2, PDE11A
PDE6B, PDE6G, PDE6H, PEAK3, PFKL, PFN3, PGAP4, PGM5, PHACTR1, PHLDA2, PIAS1, PIERCE1, PIGB, PIRT, PLEK2, PLEKHA2, PLEKHA8, PLEKHG3, PLEKHG7, PLGRKT, PLIN1, PLOD1, PLOD2, PLPPR2, PMAIP1, PMFBP1, PNMA1, PNPLA7, POC1B, POLR2H, POMT1, PP2D1, PPEF1, PPL, PPP1R15A, PRAG1, PRAMEF12, PRDM7, PRELP, PRICKLE1, PRKACA, PRKAR2A, PROSER2, PRPS1L1, PRR15, PRR23B, PRR29, PRRG4, PSMA7, PSMA8
PSORS1C1, PTGS1, PTPN22, PTPRC, PTPRN, PTX3, QRICH2, RAB26, RAB33A, RAB36, RAB40A, RAB40AL, RAB9A, RALGDS, RALGPS2, RANBP3L, RAPGEF3, RBP7, RDH5, RELL2, RETNLB, RETREG2, RGPD6, RGS7BP, RGS9, RHBDF1, RHCE, RHD, RHOBTB3, RHOU, RIMBP3, RIMBP3B, RIMBP3C, RIMKLA, RMC1, RPL22, RRP9, RSPH1, RSPH14, RTN2, RTP3, RTTN, RYR2, S100A7A, S1PR2, SARS2, SCAMP1, SCN4A, SCNN1A, SEC14L5
SEL1L3, SELENON, SELENOP, SELL, SEMA4G, SEMA7A, SEPHS1, SERF1A, SERPINA4, SERPINI1, SHD, SIAH1, SIGLEC11, SIGLEC14, SIGLEC8, SIRPB1, SKA3, SLC12A7, SLC17A1, SLC23A2, SLC24A3, SLC25A12, SLC25A22, SLC26A9, SLC28A2, SLC2A11, SLC32A1, SLC35A4, SLC35F5, SLC39A6, SLC4A11, SLC4A2, SLC6A11, SLC7A10, SLC7A6, SLC9B2, SMIM18, SMIM2, SMOC1, SNN, SNPH, SNX20, SOHLH2, SORBS3, SOSTDC1, SPANXB1, SPANXN2, SPANXN3, SPANXN4, SPATA17
SPATA45, SPMIP4, SPMIP5, SPRED2, SPTBN1, SQLE, SRGAP2, SSH1, SSTR1, ST3GAL2, STAC, STK26, STMN4, STPG3, STRADB, STX17, STX1B, STX3, SULT1E1, SUMF2, SUSD5, SUV39H2, TAOK3, TBC1D22B, TBC1D3, TBC1D3B, TBC1D3C, TBC1D3D, TBC1D3E, TBC1D3F, TBC1D3I, TBC1D3K, TBC1D3L, TBCEL, TCEAL3, TCEAL6, TEDC1, TEKT5, TERB2, TEX261, TFAP2D, THRA, THTPA, THUMPD2, TICAM1, TM4SF5, TMC8, TMEM100, TMEM131, TMEM179
TMEM184A, TMEM196, TMEM255A, TMEM42, TMEM82, TMEM86B, TMEM92, TMIE, TNNI1, TNNT2, TOGARAM1, TOMT, TOR1B, TOR2A, TP53TG3E, TRAF3IP3, TRAF6, TRAM1L1, TRAPPC11, TREH, TREM2, TREML1, TRIM2, TRIM56, TRIM60, TRIM73, TRMT61B, TRPM1, TRPM3, TSBP1, TSLP, TSPAN13, TSSK4, TTC36, TTLL4, TWF2, TYSND1, UBAP1L, UBB, UBC, UGGT1, UNC119B, UPK3A, USF3, USP9Y, VCPIP1, VLDLR, VN1R1, VPS37B, VSIG4
VSTM5, WBP2NL, WDR19, WDR45B, WIPF3, WNT5A, WSCD2, XDH, ZBTB45, ZC3H7B, ZCCHC14, ZDHHC11, ZDHHC11B, ZDHHC14, ZDHHC16, ZHX1-C8orf76, ZIC5, ZNF208, ZNF229, ZNF418, ZNF439, ZNF552, ZNF587B, ZNF644, ZNF660, ZNF682, ZNF69, ZNF700, ZNF727, ZNF736, ZNF763, ZNF814, ZNRF2, ZNRF3, ZSCAN22, ZSCAN5A, ZSCAN5B, ZSCAN5C, ZSWIM7